yfkF
Bacillus subtilis 168, DBTBS 4.1

Genes
Genes Synonyms Direction Genome position Function COG ID
yfkF
- 863862..865037 COG2271G

Operon evidence: Northern blotting
Reference: BSORF

Promoters

No Data

Terminator

Terminator sequence Absolute position Position from stop codon Free energy [kcal/mol] Downstream of
AAAAAGCCTCCCGACATCATGTCAGGAGGCTTTTATGCTAATGGT
     >>>>>>>>>>>   <<<<<<<<<<<
863830..863854
8..32
-17.8
yfkF
